iML1515: Tyrosine, Tryptophan, and Phenylalanine Metabolism
Organism: Escherichia coli str. K-12 substr. MG1655
24 reactions and 24 genes.

reaction | equation | compartment | EC | gene rule | PMID
DDPA: 3-deoxy-D-arabino-heptulosonate 7-phosphate synthetase | D-Erythrose 4-phosphate + H2O + Phosphoenolpyruvate -> 2-Dehydro-3-deoxy-D-arabino-heptonate 7-phosphate + Phosphate | cytosol | 2.5.1.54 | aroF [b2601] or aroG [b0754] or aroH [b1704] | -
DHQS: 3-dehydroquinate synthase | 2-Dehydro-3-deoxy-D-arabino-heptonate 7-phosphate -> 3-Dehydroquinate + Phosphate | cytosol | 4.2.3.4 | aroB [b3389] | -
DHQTi: 3-dehydroquinate dehydratase, irreversible | 3-Dehydroquinate -> 3-Dehydroshikimate + H2O | cytosol | 4.2.1.10 | aroD [b1693] | -
SHK3Dr: Shikimate dehydrogenase | 3-Dehydroshikimate + H+ + Nicotinamide adenine dinucleotide phosphate - reduced <-> Nicotinamide adenine dinucleotide phosphate + Shikimate | cytosol | 1.1.1.25, 1.1.1.282 | aroE [b3281] or ydiB [b1692] | -
SHKK: Shikimate kinase | ATP + Shikimate -> ADP + H+ + Shikimate 5-phosphate | cytosol | 2.7.1.71 | aroK [b3390] or aroL [b0388] | -
PSCVT: 3-phosphoshikimate 1-carboxyvinyltransferase | Phosphoenolpyruvate + Shikimate 5-phosphate <-> 5-O-(1-Carboxyvinyl)-3-phosphoshikimate + Phosphate | cytosol | 2.5.1.19 | aroA [b0908] | -
CHORS: Chorismate synthase | 5-O-(1-Carboxyvinyl)-3-phosphoshikimate -> Chorismate + Phosphate | cytosol | 4.2.3.5 | aroC [b2329] | -
ANS: Anthranilate synthase | Chorismate + L-Glutamine -> Anthranilate + L-Glutamate + H+ + Pyruvate | cytosol | 4.1.3.27 | trpD [b1263] and trpE [b1264] | -
ANPRT: Anthranilate phosphoribosyltransferase | Anthranilate + 5-Phospho-alpha-D-ribose 1-diphosphate -> Diphosphate + N-(5-Phospho-D-ribosyl)anthranilate | cytosol | 2.4.2.18 | trpD [b1263] | -
PRAIi: Phosphoribosylanthranilate isomerase (irreversible) | N-(5-Phospho-D-ribosyl)anthranilate -> 1-(2-Carboxyphenylamino)-1-deoxy-D-ribulose 5-phosphate | cytosol | 5.3.1.24 | trpC [b1262] | -
IGPS: Indole-3-glycerol-phosphate synthase | 1-(2-Carboxyphenylamino)-1-deoxy-D-ribulose 5-phosphate + H+ -> C'-(3-Indolyl)-glycerol 3-phosphate + CO2 + H2O | cytosol | 4.1.1.48 | trpC [b1262] | -
TRPS3: Tryptophan synthase (indoleglycerol phosphate) | C'-(3-Indolyl)-glycerol 3-phosphate -> Glyceraldehyde 3-phosphate + Indole | cytosol | 4.1.2.8, 4.2.1.20 | trpA [b1260] and trpB [b1261] | -
TRPAS2: Tryptophanase (L-tryptophan) | H2O + L-Tryptophan <-> Indole + Ammonium + Pyruvate | cytosol | 4.1.99.1 | tnaA [b3708] | -
TRPS2: Tryptophan synthase (indole) | Indole + L-Serine -> H2O + L-Tryptophan | cytosol | 4.2.1.122, 4.2.1.20 | trpA [b1260] and trpB [b1261] | -
TRPS1: Tryptophan synthase (indoleglycerol phosphate) | C'-(3-Indolyl)-glycerol 3-phosphate + L-Serine -> Glyceraldehyde 3-phosphate + H2O + L-Tryptophan | cytosol | 4.2.1.20 | trpA [b1260] and trpB [b1261] | -
ACANTHAT: Acetyl-CoA:anthranilate acetyltransferase | Acetyl-CoA + Anthranilate -> N-Acetylanthranilate + Coenzyme A | cytosol | - | nhoA [b1463] | -
PHETA1: Phenylalanine transaminase | 2-Oxoglutarate + L-Phenylalanine <-> L-Glutamate + Phenylpyruvate | cytosol | 2.6.1.57, 2.6.1.5, 2.6.1.9, 2.6.1.1 | tyrB [b4054] or aspC [b0928] or ilvE [b3770] | -
TYRTA: Tyrosine transaminase | 2-Oxoglutarate + L-Tyrosine <-> 3-(4-Hydroxyphenyl)pyruvate + L-Glutamate | cytosol | 2.6.1.57, 2.6.1.5, 2.6.1.9, 2.6.1.1 | tyrB [b4054] or aspC [b0928] or ilvE [b3770] | -
CHORM: Chorismate mutase | Chorismate -> Prephenate | cytosol | 5.4.99.5 | pheA [b2599] or tyrA [b2600] | -
PPNDH: Prephenate dehydratase | H+ + Prephenate -> CO2 + H2O + Phenylpyruvate | cytosol | 4.2.1.91, 4.2.1.51 | pheA [b2599] | -
PPND: Prephenate dehydrogenase | Nicotinamide adenine dinucleotide + Prephenate -> 3-(4-Hydroxyphenyl)pyruvate + CO2 + Nicotinamide adenine dinucleotide - reduced | cytosol | 1.3.1.12 | tyrA [b2600] | -
TYRPpp: Phospho-L-tyrosine phosphatase (periplasmic) | H2O + Phosphotyrosine -> Phosphate + L-Tyrosine | periplasm | - | aphA [b4055] | -
QUINDHyi: Quinate dehydrogenase (NADP) | Nicotinamide adenine dinucleotide phosphate + Quinate -> 3-Dehydroquinate + 2 H+ + Nicotinamide adenine dinucleotide phosphate - reduced | cytosol | - | ydiB [b1692] | -
QUINDH: Quinate dehydrogenase | Nicotinamide adenine dinucleotide + Quinate -> 3-Dehydroquinate + 2 H+ + Nicotinamide adenine dinucleotide - reduced | cytosol | 1.1.1.24, 1.1.1.282 | ydiB [b1692] | -